iJN1463: Sulfur Metabolism
Organism: Pseudomonas putida KT2440
23 reactions and 21 genes.

- Hydrogen cyanide + Thiosulfate => H+ + Sulfite + Thiocyanate in the cytosol. Cyanide sulfurtransferase (EC 2.8.1.1), encoded by glpE or rhdA or sseA.
- 5 H+ + 3 NADPH + Sulfite => 3 H2O + Hydrogen sulfide + 3 NADP+ in the cytosol. Sulfite reductase (NADPH2) (EC 1.8.1.2), encoded by cysI and PP_0860.
- Hydrogen sulfide + 2 O2 => 2 H+ + Sulfate in the cytosol. Hydrogen sulfide oxidation, encoded by PP_s0001.
- ATP + H+ + Sulfate => Adenosine 5'-phosphosulfate + Diphosphate in the cytosol. Sulfate adenylyltransferase (EC 2.7.7.4), encoded by cysD and cysNC.
- Adenosine 5'-phosphosulfate + Reduced thioredoxin => AMP + 2 H+ + Sulfite + Oxidized thioredoxin in the cytosol. Adenosine 5'-phosphosulfate reductase; (EC 1.8.4.10), encoded by (cysH and trx) or (cysH and trxC) or (cysH and trxA).
- Adenosine 5'-phosphosulfate + Glutaredoxin (reduced) => AMP + Glutaredoxin (oxidized) + 2 H+ + Sulfite in the cytosol. Adenosine 5  phosphosulfate reductase, encoded by (cysH and grxC) or (cysH and grx).
- Adenosine 5'-phosphosulfate + ATP => ADP + H+ + 3'-Phosphoadenylyl sulfate in the cytosol. Adenylyl-sulfate kinase (EC 2.7.1.25), encoded by cysD and cysNC.
- 3'-Phosphoadenylyl sulfate + Reduced thioredoxin => 2 H+ + Adenosine 3',5'-bisphosphate + Sulfite + Oxidized thioredoxin in the cytosol. Phosphoadenylyl-sulfate reductase (thioredoxin) (EC 1.8.4.8), encoded by (cysH and trx) or (cysH and trxC) or (cysH and trxA).
- H2O + Adenosine 3',5'-bisphosphate => AMP + Phosphate in the cytosol. 3',5'-bisphosphate nucleotidase (EC 3.1.3.7, 3.1.3.97), encoded by cysQ.
- Glutaredoxin (reduced) + 3'-Phosphoadenylyl sulfate => Glutaredoxin (oxidized) + 2 H+ + Adenosine 3',5'-bisphosphate + Sulfite in the cytosol. Phosphoadenylyl-sulfate reductase (glutaredoxin) (EC 1.8.4.8), encoded by (cysH and grxC) or (cysH and grx).
- 3-Sulfino-L-alanine + 2 H+ => L-Alanine + Sulfur dioxide in the cytosol. L-cysteine sulfinic acid desulfurase (EC 4.1.1.12, 4.4.1.1), encoded by csdA.
- Reduced FMN + Isethionic acid + O2 => FMN + Glycolaldehyde + H2O + H+ + Sulfite in the cytosol. FMNH2-dependent monooxygenase (EC 1.14.14.5), encoded by ssuD or PP_2765 or PP_3219.
- Ethanesulfonate + Reduced FMN + O2 => Acetaldehyde + FMN + H2O + H+ + Sulfite in the cytosol. FMNH2-dependent monooxygenase (ethanesulfonate), encoded by ssuD.
- Butanesulfonate + Reduced FMN + O2 => Butanal + FMN + H2O + H+ + Sulfite in the cytosol. FMNH2-dependent monooxygenase (butanesulfonate) (EC 1.14.14.5), encoded by ssuD.
- Butanal + H2O + NAD+ => Butyrate (n-C4:0) + 2 H+ + NADH in the cytosol. Aldehyde dehydrogenase (butanal, NAD), no gene assigned.
- Reduced FMN + O2 + Pentanesulfonate => FMN + H2O + H+ + Pentanal + Sulfite in the cytosol. FMNH2 dependent monooxygenase  pentanesulfonate, encoded by ssuD.
- Reduced FMN + O2 + Sulfoacetate => FMN + Glyoxylate + H2O + H+ + Sulfite in the cytosol. FMNH2-dependent monooxygenase (sulfoacetate), encoded by ssuD.
- Dimethyl sulfone + 2 Reduced FMN + 2 O2 => Formaldehyde + 2 FMN + 2 H2O + H+ + Methanesulfonate in the cytosol. FMNH2 dependent dimethylsulfone monooxygenase, encoded by PP_2765.
- Reduced FMN + Methanesulfonate + O2 => Formaldehyde + FMN + H2O + H+ + Sulfite in the cytosol. FMNH2-dependent monooxygenase (methanesulfonate) (EC 1.14.14.34, 1.14.14.5), encoded by ssuD.
- Methanethiol + 3 H2O + 3 NADP+ <=> 4 H+ + Methanesulfonate + 3 NADPH in the cytosol. Metanesulfonate reductase  NADPH2 (EC 1.8.2.2), no gene assigned.
- Reduced FMN + O2 + Taurine => Aminoacetaldehyde + FMN + H2O + H+ + Sulfite in the cytosol. FMNH2 dependent monooxygenase, encoded by ssuD.
- Aminoacetaldehyde + H2O + NAD+ => Glycine + 2 H+ + NADH in the cytosol. Aminoacetaldehyde oxidation, no gene assigned.
- 2-Oxoglutarate + O2 + Taurine => Aminoacetaldehyde + CO2 + H+ + Sulfite + Succinate in the cytosol. Taurine dioxygenase (EC 1.14.11.17), encoded by atsK or PP_0169.